Drug: Hematite
KEGG drug D09225

## Efficacy
Anti-emetic, Hemostatic, Sedative

## Classification
Risk category of Japanese OTC drugs > Second-class OTC drugs > Crude drugs > Hematite
Risk category of Japanese OTC drugs > Third-class OTC drugs > Crude drugs > Hematite
Crude drugs > Others > Minerals

## Comment
Hematite (sometimes contain titanium, magnesium, aluminum, silicon, water)

## Cross-references
PubChem: 96025905
